Pathway figure: Metabolic pathway showing the log2 fold change of identified metabolites in leaves and roots of “SD” purslane
Paper: Morphophysiological and Comparative Metabolic Profiling of Purslane Genotypes (Portulaca oleracea L.) under Salt Stress. Shah Zaman, et al. Biomed Res Int. 2020;2020:4827045. PMC7321505, F6

Caption: Metabolic pathway showing the log2 fold change of identified metabolites in leaves and roots of “SD” purslane. Alphabet “L” represents significant differences of metabolites in leaves, and besides this, all others represent significant differences of metabolites in roots under 0, 100, and 200 mM of salt stress. Square boxes marked with stars represent statistical significance for comparison between species at a given NaCl treatment (P = 0.05).
